Cholic Acid
Cavia porcellus, Comparative Toxicogenomics Database, MeSH D019826

Cholic Acid results in increased activity of protein:
- ACHE (PMID 3697337)
